Pathway: L-kynurenine degradation
Organism: Bos taurus (Bovine)

Class: Amino-acid degradation

Member: 2-aminomuconic semialdehyde dehydrogenase, gene ALDH8A1, UniProt Q0P5F9, EC 1.2.1.32
  2-aminomuconate 6-semialdehyde + NAD(+) + H2O = (2Z,4E)-2-aminomuconate + NADH + 2 H(+) [RHEA:14469]
  Location: Cytoplasm
  Function: Catalyzes the NAD-dependent oxidation of 2-aminomuconic semialdehyde of the kynurenine metabolic pathway in L-tryptophan degradation.
  Evidence for the pathway: by similarity

Sub-pathway: kynurenate from L-kynurenine
Step 1 of 2: Kynurenine--oxoglutarate transaminase 3, gene KYAT3, UniProt Q0P5G4, EC 2.6.1.7, 4.4.1.13, 2.6.1.63
  L-kynurenine + 2-oxoglutarate => kynurenate + L-glutamate + H2O [RHEA:65560]
  L-kynurenine + glyoxylate => kynurenate + glycine + H2O [RHEA:65896]
  3-hydroxy-L-kynurenine + glyoxylate => xanthurenate + glycine + H2O [RHEA:65900]
  an S-substituted L-cysteine + H2O => a thiol + pyruvate + NH4(+) [RHEA:18121]
  Cofactors: pyridoxal 5'-phosphate
  Evidence for the pathway: by similarity
